EC 1.1.1.153: sepiapterin reductase (L-erythro-7,8-dihydrobiopterin-forming) (BRENDA) (part 1 of 4)
Reaction: L-erythro-7,8-dihydrobiopterin + NADP+ = sepiapterin + NADPH + H+
Class: Oxidoreductases > Acting on the CH-OH group of donors > With NAD+ or NADP+ as acceptor
Synonyms: AKR1B1, MDSPR, reductase, sepiapterin, sepiapterin reductase, SPR, SR
KEGG pathways: Butanoate metabolism; Folate biosynthesis; Propanoate metabolism
BRENDA pathways: acetoin degradation
MetaCyc pathways: detoxification of reactive carbonyls in chloroplasts; methylglyoxal degradation III; pyruvate fermentation to (R)-acetoin I

Protein in Homo sapiens: studied in [Fere 1987, Werner 1990, Curtius 1985, Maier 1993, Ikemoto 2002, Thoeny 2006, Tobin 2007, Widder 2007, Sawabe 2008, Hirakawa 2009, McHugh 2009, Yang 2013]; SPR (P35270) [Lange 2014, Yco 2015, Yang 2015, Gao 2020, Wu 2020, Alen 2019]
Natural substrates and products in Homo sapiens: 6-(S)-lactoyl-7,8-dihydropterin + NADPH -> 6-(L-erythro-1',2'-dihydroxypropyl)-7,8-dihydropterin + NADP+ (terminal step in the biosynthetic pathway for tetrahydrobiopterin) [Fere 1987, Werner 1990, Curtius 1985]; 6-(S)-lactoyl-7,8-dihydropterin + NADPH -> 6-(L-erythro-1',2'-dihydroxypropyl)-7,8-dihydropterin + NADP+ [Maier 1993]; final step in the synthesis of tetrahydrobiopterin [Ikemoto 2002]; additional information; comment, then products: the enzyme is involved in the tetrahydrobiopterin biosynthesis (not stated) [Thoeny 2006]; 6-pyruvoyl-5,6,7,8-tetrahydropterin + NADPH <=> tetrahydrobiopterin + NADP+ (product: the cofactor for aromatic amino acid hydrolases in the biosynthesis of aromatc amino acids and dopamine) [Tobin 2007]; the enzyme catalyzes the final step in the tetrahydrobiopterin biosynthesis, sepiapterin reductase expression is increased in Parkinsons disease brain tissue [Tobin 2007]; sepiapterin + NADPH + H+ <=> 7,8-dihydrobiopterin + NADP+ [Tobin 2007, Widder 2007]; 6-pyruvoyl-5,6,7,8-tetrahydropterin + NADPH <=> tetrahydrobiopterin + NADP+ [Widder 2007, Sawabe 2008]; the enzyme catalyzes the final step in the tetrahydrobiopterin biosynthesis [Widder 2007]; sepiapterin or dihydrobiopterin are the precursors of the tetrahydrobiopterin-salvage pathway, enzyme activity and pathway regulation in vivo, overview [Sawabe 2008]; sepiapterin + NADPH + H+ <=> 7,8-dihydrobiopterin + NADP+ (cellular uptake of sepiapterin across the cell membrane results in an efficient accumulation of tetrahydrobiopterin, sepiapterin relocates across the plasma membrane via two distinct paths, the slower path connects to the cytosolic compartment, overview) [Sawabe 2008]; native ornithine decarboxylase, EC 4.1.1.17, and sepiapterin reductase physically interact, in silico protein-protein docking simulations [Lange 2014]; sepiapterin + NADPH + H+ -> tetrahydrobiopterin + NADP+ (product: no stereochemic specification in the publication) [Lange 2014, Yco 2015]; physical interaction between key polyamines biosynthesis enzyme ornithine decarboxylase (ODC) and sepiapterin reductase (SPR) [Yco 2015]; sepiapterin + NADPH + H+ -> 7,8-dihydrobiopterin + NADP+ (no stereochemic specification in the publication) [Yang 2015]; sepiapterin + NADPH + H+ -> L-erythro-7,8-dihydrobiopterin + NADP+ [Gao 2020]; 1'-oxo-2'-hydroxypropyl-tetrahydropterin + NADPH + H+ -> tetrahydrobiopterin + NADP+ [Wu 2020]; sepiapterin + NADPH + H+ -> 7,8-dihydrobiopterin + NADP+ [Wu 2020, Alen 2019]
Substrates and products in Homo sapiens: 6-(S)-lactoyl-7,8-dihydropterin + NADPH -> 6-(L-erythro-1',2'-dihydroxypropyl)-7,8-dihydropterin + NADP+ [Fere 1987, Werner 1990, Curtius 1985]; sepiapterin + NADPH + H+ -> 7,8-dihydrobiopterin + NADP+ [Ikemoto 2002, Hirakawa 2009, Yang 2013]; the enzyme is involved in the tetrahydrobiopterin biosynthesis; products: (not stated) [Thoeny 2006]; 6-pyruvoyl-5,6,7,8-tetrahydropterin + NADPH <=> tetrahydrobiopterin + NADP+ [Tobin 2007]; sepiapterin + NADPH + H+ <=> 7,8-dihydrobiopterin + NADP+ [Sawabe 2008]; 6-pyruvoyl tetrahydropterin + NADPH + H+ -> 1'-oxo-2'-L-hydroxypropyl-tetrahydropterin + NADP+ [Hirakawa 2009]; 6-pyruvoyl tetrahydropterin + 2 NADPH + 2 H+ -> tetrahydrobiopterin + NADP+ [McHugh 2009]; 1,2-naphthoquinone + NADPH -> ? [Yang 2013]; 1,4-naphthoquinone + NADPH + H+ -> ? [Yang 2013]; 2,3-dimethoxynaphthalene-1,4-dione + NADPH -> ? [Yang 2013]; 9,10-phenanthrenequinone + NADPH -> ? [Yang 2013]; menadione + NADPH -> ? [Yang 2013]; sepiapterin + NADPH + H+ -> tetrahydrobiopterin + NADP+ (product: no stereochemic specification of the substrate in the publication) [Yco 2015]; the enzyme's one-electron reduction of redox cycling chemicals, such as menadione, generates radical cations. The rapid reaction of these cations with molecular oxygen regenerates the redox active chemical, and in the process superoxide anion is formed. Sepiapterin reduction is catalyzed by NADPH, whereas chemical redox cycling is catalyzed by NADPH and/or NADH, overview [Yang 2015]
Cofactors in Homo sapiens: NADPH [Fere 1987, Werner 1990, Curtius 1985, Ikemoto 2002, Widder 2007, Hirakawa 2009, McHugh 2009, Lange 2014, Yco 2015, Yang 2015, Gao 2020, Wu 2020, Alen 2019]; NADP+ [Widder 2007]
Activators (+) in Homo sapiens: the enzyme activity is not affected by laminar shear stress in endothelial cells, overview [Widder 2007]
Inhibitors (-) in Homo sapiens: N-acetylserotonin (0.05 mM, 90% inhibition of enzyme from stimulated mononuclear blood cells) [Fere 1987]; the enzyme activity is not affected by laminar shear stress in endothelial cells, overview [Widder 2007]; N-acetylserotonin [Sawabe 2008, Yang 2013, Wu 2020]; N-acetylserotonin (activity is completely inhibited by the addition of 0.5 mM N-acetylserotonin) [Hirakawa 2009]; 1,2-naphthoquinone [Yang 2013]; 9,10-phenanthrenequinone [Yang 2013]; benzoquinone [Yang 2013]; dicoumarol [Yang 2013, Wu 2020]; indomethacin [Yang 2013, Wu 2020]; phenylquinone [Yang 2013]; alpha-difluoromethylornithine (DFMO, IC50 value of 4.07 mM for SK-N-Be(2)c and 5.79 mM for LAN-5 cells) [Yco 2015]; alpha-difluoromethylornitine (the combination of sulfasalazine with alpha-difluoromethylornitine produces synergistic antiproliferative effects on neuroblastoma cells in vitro) [Yco 2015]; synergism of sulfasalazine and alpha-difluoromethylornithine (DFMO) combination treatment in neuroblastoma cells [Yco 2015]; sulfasalazine (i.e. 5-((4-(2-pyridylsulfamoyl) phenyl)azo) salicylic acid or 2-hydroxy-5-[(E)-2-{4-[(pyridin-2-yl)sulfamoyl]phenyl}diazen-1-yl]benzoic acid or SSZ, an FDA-approved salicylate-based anti-inflammatory and immuno-modulatory drug, inhibits sepiapterin reductase. Computational docking of inhibitor sulfasalazine into sepiapterin reductase. The receptor pocket comprises residues Gly11, Ser13, Arg14, Phe16 (region 1), Ala38, Arg39 (region 2), Asn97, Ala98, Gly99, Ser100 (region 3), Tyr167 (region 4), and Leu198, Thr200, Met202 (region 5). Sulfasalazine exhibits an IC50 value of 0.133 mM for SK-N-Be(2)c and 0.337 mM for LAN-5 cells; inhibits the growth of neuroblastoma cells in vitro, presumably due to the inhibition of sepiapterin reductase as predicted by computational docking of sulfasalazine into sepiapterin reductase. The combination of sulfasalazine with alpha-difluoromethylornitine produces synergistic antiproliferative effects in vitro) [Yco 2015]; Chlorpropamide (noncompetitive; noncompetitive inhibition in sepiapterin reduction and redox cycling) [Yang 2015]; glibenclamide (noncompetitive inhibition in sepiapterin reduction and redox cycling) [Yang 2015]; sulfonylurea- or sulfonamide-based drugs inhibit sepiapterin reduction and chemical redox cycling by sepiapterin reductase [Yang 2015]; sulfamethoxazole (noncompetitive; noncompetitive inhibition in sepiapterin reduction and redox cycling) [Yang 2015]; sulfapyridine (noncompetitive; noncompetitive inhibition in sepiapterin reduction and redox cycling) [Yang 2015]
Inhibitors (-) in Homo sapiens: sulfasalazine (noncompetitive; noncompetitive inhibition in sepiapterin reduction and redox cycling) [Yang 2015]; sulfathiazole (noncompetitive; noncompetitive inhibition in sepiapterin reduction and redox cycling) [Yang 2015]; Tolbutamide (noncompetitive inhibition in sepiapterin reduction and redox cycling) [Yang 2015]; (1s,4s)-4-[(2E)-2-[(4-fluorobenzoyl)imino]-6-[(piperidin-1-yl)methyl]-2,3-dihydro-1H-benzimidazol-1-yl]cyclohexane-1-carboxylic acid [Gao 2020]; (2-hydroxy-6-methylpyridin-3-yl)(2-hydroxyphenyl)methanone [Gao 2020]; (2-hydroxyphenyl)[3-methyl-1-(pyridin-2-yl)-1H-pyrazolo[3,4-b]pyridin-5-yl]methanone [Gao 2020]; (4S)-4-(8-hydroxyquinolin-2-yl)-1-methyl-3-(pyridin-3-yl)-1,4,5,7-tetrahydro-6H-pyrazolo[3,4-b]pyridin-6-one [Gao 2020]; 2,7,10-trimethyl-9-(4-methyl-2,6-dioxocyclohexane-1-carbonyl)-4,5-dihydro-6lambda6-[1]benzothiepino[5,4-c]pyrazole-6,6(2H)-dione [Gao 2020]; 3,3'-[(2,4-dichlorophenyl)methylene]di(1H-indole-6-carboxylic acid) [Gao 2020]; 3-chloro-1-[2-methoxy-4-(trifluoromethyl)phenyl]-N-(1,3-thiazol-2-yl)isoquinoline-6-sulfonamide [Gao 2020]; 3-hydroxy-4,4-dimethyl-1-oxo-N7-(2-phenylethyl)-1,4-dihydronaphthalene-2,7-dicarboxamide [Gao 2020]; 3-[1-(3-propyl-1H-pyrazole-5-carbonyl)piperidin-4-yl]-3,4-dihydro-1lambda6,2,4-benzothiadiazine-1,1(2H)-dione [Gao 2020]; 4-(4-[4-[4-(trifluoromethoxy)phenyl]-4H-1,2,4-triazol-3-yl]piperazin-1-yl)-6,7-dihydro-5H-cyclopenta[4,5]thieno[2,3-d]pyrimidine [Gao 2020]; 4-fluoro-N-[(2E)-1-[4-[(propan-2-yl)carbamoyl]cyclohexyl]-6-[(1H-1,2,4-triazol-1-yl)methyl]-1,3-dihydro-2H-benzimidazol-2-ylidene]benzamide [Gao 2020]; 4-[(1,3-thiazol-2-yl)sulfamoyl]-N-[3-(trifluoromethyl)phenyl]piperidine-1-carboxamide [Gao 2020]; 4-[2-(pyridin-4-yl)ethyl]-N-(1,3-thiazol-2-yl)-3,4-dihydro-2H-1,4-benzoxazine-7-sulfonamide [Gao 2020]; 7-(3,4-dihydroxyphenyl)-5-hydroxy-10-(2-hydroxyethyl)-2,2-dimethyl-2H,6H-benzo[1,2-b:5,4-b']dipyran-6-one [Gao 2020]; ethyl 6'-chloro-2'-hydroxy-4-(2-methoxy-2-oxoethylidene)-4'-oxo-4'H-spiro[cyclohexane-1,1'-naphthalene]-3'-carboxylate [Gao 2020]; ethyl 6-anilino-5-hydroxy-1,2-dimethyl-1H-indole-3-carboxylate [Gao 2020]; ethyl N-[(6-bromo-5-methoxy-1-methyl-3-propanoyl-1H-indol-2-yl)methyl]glycinate [Gao 2020]; N-(5-fluoropyridin-2-yl)-1-[2-hydroperoxy-4-(trifluoromethyl)phenyl]isoquinoline-6-sulfonamide [Gao 2020]; N-(pyridin-2-yl)-2,3-dihydro-1,4-benzodioxine-6-sulfonamide [Gao 2020]; N-[2-chloro-4-(1-ethyl-5-hydroxy-1H-pyrazole-4-carbonyl)-5-methoxyphenyl]-N,N',N'-trimethylsulfuric diamide [Gao 2020]
Inhibitors (-) in Homo sapiens: N2-(3-chlorophenyl)-N-[(1r,4r)-4-(2-oxo-2,3-dihydro-1H-benzimidazol-1-yl)cyclohexyl]-N2-(pyridine-3-sulfonyl)glycinamide [Gao 2020]; 6-Carboxypterin [Wu 2020]; acetic acid [Wu 2020]; Ethacrynic acid [Wu 2020]; Isosepiapterin [Wu 2020]; mesalamine [Wu 2020]; N-acetylsulfapyridine [Wu 2020]; n-butyric acid [Wu 2020]; propionic acid [Wu 2020]; QM385 [Wu 2020]; rutin [Wu 2020]; SPRi3 [Wu 2020, Alen 2019]; sulfamethoxazole [Wu 2020]; sulfapyridine [Wu 2020, Alen 2019]; sulfasalazine [Wu 2020, Alen 2019]; sulfathiazole [Wu 2020]; (2,4-dichloro-6-hydroxyphenyl)(1,3-dihydro-2H-isoindol-2-yl)methanone [Alen 2019]; (2,4-dichloro-6-hydroxyphenyl)(2,3-dihydro-1H-indol-1-yl)methanone [Alen 2019]; (2,4-dichloro-6-hydroxyphenyl)(2-methyl-2,3-dihydro-1H-indol-1-yl)methanone [Alen 2019]; (2,4-dichloro-6-hydroxyphenyl)(2-methyl-2,6-diazaspiro[3.4]octan-6-yl)methanone [Alen 2019]; (2,4-dichloro-6-hydroxyphenyl)(2-oxa-6-azaspiro[3.4]octan-6-yl)methanone [Alen 2019]; (2,4-dichloro-6-hydroxyphenyl)(3,3-dimethylpyrrolidin-1-yl)methanone [Alen 2019]; (2,4-dichloro-6-hydroxyphenyl)(3,4-dihydroisoquinolin-2(1H)-yl)methanone [Alen 2019]; (2,4-dichloro-6-hydroxyphenyl)(3,4-dihydroquinolin-1(2H)-yl)methanone [Alen 2019]; (2,4-dichloro-6-hydroxyphenyl)(3-fluoro-3-methylpyrrolidin-1-yl)methanone [Alen 2019]; (2,4-dichloro-6-hydroxyphenyl)(3-phenylpyrrolidin-1-yl)methanone [Alen 2019]; (2,4-dichloro-6-hydroxyphenyl)(4-phenylpiperidin-1-yl)methanone [Alen 2019]; (2,4-dichloro-6-hydroxyphenyl)(pyrrolidin-1-yl)methanone [Alen 2019]; (2,4-dichloro-6-hydroxyphenyl)[3-(1-methyl-1H-pyrazol-4-yl)pyrrolidin-1-yl]methanone [Alen 2019]; (2,4-dichloro-6-hydroxyphenyl)[3-(2-phenylethyl)pyrrolidin-1-yl]methanone [Alen 2019]; (2,4-dichloro-6-hydroxyphenyl)[3-(pyridin-2-yl)pyrrolidin-1-yl]methanone [Alen 2019]; (2,4-dichloro-6-hydroxyphenyl)[3-(pyridin-3-yl)pyrrolidin-1-yl]methanone [Alen 2019]; (2,4-dichloro-6-hydroxyphenyl)[3-(pyridin-4-yl)pyrrolidin-1-yl]methanone [Alen 2019]; (2,4-dichloro-6-hydroxyphenyl)[3-(trifluoromethyl)pyrrolidin-1-yl]methanone [Alen 2019]; (2,4-dichloro-6-hydroxyphenyl)[3-[(pyridin-3-yl)methyl]pyrrolidin-1-yl]methanone [Alen 2019]; (2,4-dichloro-6-hydroxyphenyl)[3-[(pyridin-3-yl)oxy]pyrrolidin-1-yl]methanone [Alen 2019]; (2,4-dichloro-6-hydroxyphenyl)[3-[(pyridin-4-yl)methyl]pyrrolidin-1-yl]methanone [Alen 2019]; (2-azaspiro[3.4]octan-2-yl)(2,4-dichloro-6-hydroxyphenyl)methanone [Alen 2019]; (2-azaspiro[4.4]nonan-2-yl)(2,4-dichloro-6-hydroxyphenyl)methanone [Alen 2019]
Inhibitors (-) in Homo sapiens: (2-azaspiro[4.5]decan-2-yl)(2,4-dichloro-6-hydroxyphenyl)methanone [Alen 2019]; (3-anilinopyrrolidin-1-yl)(2,4-dichloro-6-hydroxyphenyl)methanone [Alen 2019]; (3-benzylpyrrolidin-1-yl)(2,4-dichloro-6-hydroxyphenyl)methanone [Alen 2019]; (4-benzylpiperidin-1-yl)(2,4-dichloro-6-hydroxyphenyl)methanone [Alen 2019]; (5-azaspiro[2.4]heptan-5-yl)(2,4-dichloro-6-hydroxyphenyl)methanone [Alen 2019]; (6-aza-spiro[3.4]oct-6-yl)-(2,4-difluoro-6-hydroxyphenyl)methanone [Alen 2019]; (6-azaspiro[3.4]octan-6-yl)(2,3-dichloro-6-hydroxyphenyl)methanone [Alen 2019]; (6-azaspiro[3.4]octan-6-yl)(2,4-dichloro-3-fluoro-6-hydroxyphenyl)methanone [Alen 2019]; (6-azaspiro[3.4]octan-6-yl)(2,4-dichloro-6-hydroxyphenyl)methanone [Alen 2019]; (6-azaspiro[3.4]octan-6-yl)(2,4-dichloro-6-methoxyphenyl)methanone [Alen 2019]; (6-azaspiro[3.4]octan-6-yl)(2-chloro-4-fluoro-6-hydroxyphenyl)methanone [Alen 2019]; (6-azaspiro[3.4]octan-6-yl)(2-chloro-6-hydroxy-4-methoxyphenyl)methanone [Alen 2019]; (6-azaspiro[3.4]octan-6-yl)(2-chloro-6-hydroxy-4-methylphenyl)methanone [Alen 2019]; (6-azaspiro[3.4]octan-6-yl)(2-chloro-6-hydroxyphenyl)methanone [Alen 2019]; (6-azaspiro[3.4]octan-6-yl)(2-fluoro-6-hydroxy-4-methylphenyl)methanone [Alen 2019]; (6-azaspiro[3.4]octan-6-yl)(2-fluoro-6-hydroxyphenyl)methanone [Alen 2019]; (6-azaspiro[3.4]octan-6-yl)(2-hydroxypyridin-3-yl)methanone [Alen 2019]; (6-azaspiro[3.4]octan-6-yl)(3,4-dichloro-2-hydroxyphenyl)methanone [Alen 2019]; (6-azaspiro[3.4]octan-6-yl)(3,6-dichloro-2-hydroxyphenyl)methanone [Alen 2019]; (6-azaspiro[3.4]octan-6-yl)(3-chloro-5-hydroxypyridin-4-yl)methanone [Alen 2019]; (6-azaspiro[3.4]octan-6-yl)(3-hydroxypyridin-2-yl)methanone [Alen 2019]; (6-azaspiro[3.4]octan-6-yl)(3-hydroxypyridin-4-yl)methanone [Alen 2019]; (6-azaspiro[3.4]octan-6-yl)(4,5-dichloro-2-hydroxyphenyl)methanone [Alen 2019]; (6-azaspiro[3.4]octan-6-yl)(4-chloro-2-fluoro-6-hydroxyphenyl)methanone [Alen 2019]; (6-azaspiro[3.4]octan-6-yl)(4-chloro-2-hydroxy-6-methylphenyl)methanone [Alen 2019]; (6-azaspiro[3.4]octan-6-yl)(4-chloro-2-hydroxyphenyl)methanone [Alen 2019]; (6-azaspiro[3.4]octan-6-yl)(4-fluoro-2-hydroxyphenyl)methanone [Alen 2019]; (6-azaspiro[3.4]octan-6-yl)(4-hydroxypyridin-3-yl)methanone [Alen 2019]; (6-azaspiro[3.4]octan-6-yl)(5-chloro-3-hydroxypyridin-2-yl)methanone [Alen 2019]; (6-azaspiro[3.4]octan-6-yl)(5-fluoro-3-hydroxypyridin-2-yl)methanone [Alen 2019]; (6-azaspiro[3.4]octan-6-yl)(5-hydroxypyrimidin-4-yl)methanone [Alen 2019]
Inhibitors (-) in Homo sapiens: (6-azaspiro[3.4]octan-6-yl)[2-chloro-4-(dimethylamino)-6-hydroxyphenyl]methanone [Alen 2019]; (6-azaspiro[3.4]octan-6-yl)[2-chloro-6-hydroxy-4-(trifluoromethyl)phenyl]methanone [Alen 2019]; (6-azaspiro[3.5]nonan-6-yl)(2,4-dichloro-6-hydroxyphenyl)methanone [Alen 2019]; 2-(6-azaspiro[3.4]octane-6-sulfonyl)-3,5-dichlorophenol [Alen 2019]; 2-(6-azaspiro[3.4]octane-6-sulfonyl)-3,5-difluorophenol [Alen 2019]; 2-(6-azaspiro[3.4]octane-6-sulfonyl)-3-fluorophenol [Alen 2019]; 2-(6-azaspiro[3.4]octane-6-sulfonyl)-5-fluorophenol [Alen 2019]; 4-(6-azaspiro[3.4]octane-6-carbonyl)-3-chloro-5-hydroxybenzamide [Alen 2019]; 4-(6-azaspiro[3.4]octane-6-carbonyl)-3-chloro-5-hydroxybenzonitrile [Alen 2019]; N-acetylserotonine [Alen 2019]; xanthurenic acid [Alen 2019]; [4-(benzenesulfonyl)piperidin-1-yl](2,4-dichloro-6-hydroxyphenyl)methanone [Alen 2019]
Ki in Homo sapiens: 0.0005 mM for phenylquinone (wild-type, pH 6.7, 37°C) [Yang 2013]; 0.0009 mM for N-acetylserotonin (wild-type, pH 6.7, 37°C) [Yang 2013]; 0.0009 mM for benzoquinone (wild-type, pH 6.7, 37°C) [Yang 2013]; 0.0027 mM for indomethacin (wild-type, pH 6.7, 37°C) [Yang 2013]
IC50 in Homo sapiens: 0.0002 mM for dicoumarol (wild-type, pH 6.7, 37°C) [Yang 2013]; 0.0016 mM for phenylquinone (wild-type, pH 6.7, 37°C) [Yang 2013]; 0.0026 mM for N-acetylserotonin (wild-type, pH 6.7, 37°C) [Yang 2013]; 0.0028 mM for benzoquinone (wild-type, pH 6.7, 37°C) [Yang 2013]; 0.0036 mM for 9,10-phenanthrenequinone (wild-type, pH 6.7, 37°C) [Yang 2013]; 0.0081 mM for indomethacin (wild-type, pH 6.7, 37°C) [Yang 2013]; 0.0089 mM for 1,2-naphthoquinone (wild-type, pH 6.7, 37°C) [Yang 2013]; 0.000031 mM for sulfasalazine (pH not specified in the publication, temperature not specified in the publication) [Yang 2015]; 0.000031 mM for sulfasalazine (pH 6.4, 37°C, sepiapterin reduction) [Yang 2015]; 0.000062 mM for sulfathiazole (pH not specified in the publication, temperature not specified in the publication) [Yang 2015]; 0.000062 mM for sulfathiazole (pH 6.4, 37°C, sepiapterin reduction) [Yang 2015]; 0.00012 mM for Chlorpropamide (pH not specified in the publication, temperature not specified in the publication) [Yang 2015]; 0.00012 mM for Chlorpropamide (pH 6.4, 37°C, sepiapterin reduction) [Yang 2015]; 0.000141 mM for sulfapyridine (pH not specified in the publication, temperature not specified in the publication) [Yang 2015]; 0.000141 mM for sulfapyridine (pH 6.4, 37°C, sepiapterin reduction) [Yang 2015]; 0.00018 mM for sulfamethoxazole (pH not specified in the publication, temperature not specified in the publication) [Yang 2015]; 0.00018 mM for sulfamethoxazole (pH 6.4, 37°C, sepiapterin reduction) [Yang 2015]; 0.00034 mM for glibenclamide (pH 6.4, 37°C, sepiapterin reduction) [Yang 2015]; 0.00037 mM for Chlorpropamide (pH 6.4, 37°C, redox cycling) [Yang 2015]; 0.00051 mM for Tolbutamide (pH 6.4, 37°C, sepiapterin reduction) [Yang 2015]; 0.00053 mM for sulfasalazine (pH 6.4, 37°C, redox cycling) [Yang 2015]; 0.00111 mM for glibenclamide (pH 6.4, 37°C, redox cycling) [Yang 2015]; 0.00458 mM for Tolbutamide (pH 6.4, 37°C, redox cycling) [Yang 2015]; 0.00802 mM for sulfathiazole (pH 6.4, 37°C, redox cycling) [Yang 2015]; 0.011 mM for sulfamethoxazole (pH 6.4, 37°C, redox cycling) [Yang 2015]; 0.0194 mM for sulfapyridine (pH 6.4, 37°C, redox cycling) [Yang 2015]; 0.00000149 mM for QM385 (pH and temperature not specified in the publication) [Wu 2020]; 0.000014 mM for sulfathiazole (pH and temperature not specified in the publication) [Wu 2020]; 0.000019 mM for sulfamethoxazole (pH and temperature not specified in the publication) [Wu 2020]; 0.0000235 mM for sulfasalazine (pH and temperature not specified in the publication) [Wu 2020]
IC50 in Homo sapiens: 0.000074 mM for SPRi3 (pH and temperature not specified in the publication) [Wu 2020]; 0.00029 mM for N-acetylsulfapyridine (pH and temperature not specified in the publication) [Wu 2020]; 0.00037 mM for mesalamine (pH and temperature not specified in the publication) [Wu 2020]; 0.00048 mM for sulfapyridine (pH and temperature not specified in the publication) [Wu 2020]; 0.0006 mM for dicoumarol (pH and temperature not specified in the publication) [Wu 2020]; 0.0006 mM for N-acetylserotonin (pH and temperature not specified in the publication) [Wu 2020]; 0.03 mM for Ethacrynic acid (pH and temperature not specified in the publication) [Wu 2020]; 0.03 mM for 6-Carboxypterin (pH and temperature not specified in the publication) [Wu 2020]; 0.032 mM for n-butyric acid (pH and temperature not specified in the publication) [Wu 2020]; 0.045 mM for propionic acid (pH and temperature not specified in the publication) [Wu 2020]; 0.06 mM for indomethacin (pH and temperature not specified in the publication) [Wu 2020]; 0.06 mM for rutin (pH and temperature not specified in the publication) [Wu 2020]; 0.065 mM for Isosepiapterin (pH and temperature not specified in the publication) [Wu 2020]; 0.45 mM for acetic acid (pH and temperature not specified in the publication) [Wu 2020]; 0.00003 mM for 2-(6-azaspiro[3.4]octane-6-sulfonyl)-3,5-difluorophenol (at pH 7.4, temperature not specified in the publication) [Alen 2019]; 0.00004 mM for 2-(6-azaspiro[3.4]octane-6-sulfonyl)-5-fluorophenol (at pH 7.4, temperature not specified in the publication) [Alen 2019]; 0.000057 mM for (6-aza-spiro[3.4]oct-6-yl)-(2,4-difluoro-6-hydroxyphenyl)methanone (at pH 7.4, temperature not specified in the publication) [Alen 2019]; 0.000083 mM for 2-(6-azaspiro[3.4]octane-6-sulfonyl)-3,5-dichlorophenol (at pH 7.4, temperature not specified in the publication) [Alen 2019]; 0.00012 mM for (2,4-dichloro-6-hydroxyphenyl)(2,3-dihydro-1H-indol-1-yl)methanone (at pH 7.4, temperature not specified in the publication) [Alen 2019]; 0.00021 mM for (2,4-dichloro-6-hydroxyphenyl)(3,4-dihydroisoquinolin-2(1H)-yl)methanone (at pH 7.4, temperature not specified in the publication) [Alen 2019]; 0.00024 mM for (2,4-dichloro-6-hydroxyphenyl)(4-phenylpiperidin-1-yl)methanone (at pH 7.4, temperature not specified in the publication) [Alen 2019]; 0.00028 mM for (3-anilinopyrrolidin-1-yl)(2,4-dichloro-6-hydroxyphenyl)methanone (at pH 7.4, temperature not specified in the publication) [Alen 2019]; 0.00029 mM for (6-azaspiro[3.4]octan-6-yl)(2-fluoro-6-hydroxyphenyl)methanone (at pH 7.4, temperature not specified in the publication) [Alen 2019]
IC50 in Homo sapiens: 0.00031 mM for (2,4-dichloro-6-hydroxyphenyl)[3-[(pyridin-3-yl)oxy]pyrrolidin-1-yl]methanone (at pH 7.4, temperature not specified in the publication) [Alen 2019]; 0.00031 mM for (4-benzylpiperidin-1-yl)(2,4-dichloro-6-hydroxyphenyl)methanone (at pH 7.4, temperature not specified in the publication) [Alen 2019]; 0.00031 mM for (6-azaspiro[3.4]octan-6-yl)(5-chloro-3-hydroxypyridin-2-yl)methanone (at pH 7.4, temperature not specified in the publication) [Alen 2019]; 0.00035 mM for (6-azaspiro[3.4]octan-6-yl)(5-fluoro-3-hydroxypyridin-2-yl)methanone (at pH 7.4, temperature not specified in the publication) [Alen 2019]; 0.00037 mM for (2,4-dichloro-6-hydroxyphenyl)[3-(pyridin-3-yl)pyrrolidin-1-yl]methanone (at pH 7.4, temperature not specified in the publication) [Alen 2019]; 0.00038 mM for (2,4-dichloro-6-hydroxyphenyl)[3-(2-phenylethyl)pyrrolidin-1-yl]methanone (at pH 7.4, temperature not specified in the publication) [Alen 2019]; 0.00046 mM for (6-azaspiro[3.5]nonan-6-yl)(2,4-dichloro-6-hydroxyphenyl)methanone (at pH 7.4, temperature not specified in the publication) [Alen 2019]; 0.00052 mM for (2,4-dichloro-6-hydroxyphenyl)(3-phenylpyrrolidin-1-yl)methanone (at pH 7.4, temperature not specified in the publication) [Alen 2019]; 0.00055 mM for (2,4-dichloro-6-hydroxyphenyl)[3-[(pyridin-4-yl)methyl]pyrrolidin-1-yl]methanone (at pH 7.4, temperature not specified in the publication) [Alen 2019]; 0.00058 mM for (6-azaspiro[3.4]octan-6-yl)(2,4-dichloro-6-hydroxyphenyl)methanone (at pH 7.4, temperature not specified in the publication) [Alen 2019]; 0.0006 mM for (2,4-dichloro-6-hydroxyphenyl)[3-(1-methyl-1H-pyrazol-4-yl)pyrrolidin-1-yl]methanone (at pH 7.4, temperature not specified in the publication) [Alen 2019]; 0.0006 mM for [4-(benzenesulfonyl)piperidin-1-yl](2,4-dichloro-6-hydroxyphenyl)methanone (at pH 7.4, temperature not specified in the publication) [Alen 2019]; 0.00061 mM for (2,4-dichloro-6-hydroxyphenyl)[3-[(pyridin-3-yl)methyl]pyrrolidin-1-yl]methanone (at pH 7.4, temperature not specified in the publication) [Alen 2019]; 0.00061 mM for (6-azaspiro[3.4]octan-6-yl)(3-hydroxypyridin-2-yl)methanone (at pH 7.4, temperature not specified in the publication) [Alen 2019]; 0.00062 mM for (2,4-dichloro-6-hydroxyphenyl)[3-(pyridin-4-yl)pyrrolidin-1-yl]methanone (at pH 7.4, temperature not specified in the publication) [Alen 2019]; 0.00067 mM for (6-azaspiro[3.4]octan-6-yl)(2-chloro-4-fluoro-6-hydroxyphenyl)methanone (at pH 7.4, temperature not specified in the publication) [Alen 2019]
IC50 in Homo sapiens: 0.00068 mM for (2,4-dichloro-6-hydroxyphenyl)(3,4-dihydroquinolin-1(2H)-yl)methanone (at pH 7.4, temperature not specified in the publication) [Alen 2019]; 0.00074 mM for (3-benzylpyrrolidin-1-yl)(2,4-dichloro-6-hydroxyphenyl)methanone (at pH 7.4, temperature not specified in the publication) [Alen 2019]; 0.00079 mM for (2,4-dichloro-6-hydroxyphenyl)[3-(pyridin-2-yl)pyrrolidin-1-yl]methanone (at pH 7.4, temperature not specified in the publication) [Alen 2019]; 0.00098 mM for (5-azaspiro[2.4]heptan-5-yl)(2,4-dichloro-6-hydroxyphenyl)methanone (at pH 7.4, temperature not specified in the publication) [Alen 2019]; 0.00131 mM for (2,4-dichloro-6-hydroxyphenyl)[3-(trifluoromethyl)pyrrolidin-1-yl]methanone (at pH 7.4, temperature not specified in the publication) [Alen 2019]; 0.00145 mM for (6-azaspiro[3.4]octan-6-yl)(2-chloro-6-hydroxyphenyl)methanone (at pH 7.4, temperature not specified in the publication) [Alen 2019]; 0.00155 mM for (6-azaspiro[3.4]octan-6-yl)(5-hydroxypyrimidin-4-yl)methanone (at pH 7.4, temperature not specified in the publication) [Alen 2019]; 0.00157 mM for (6-azaspiro[3.4]octan-6-yl)(2,4-dichloro-3-fluoro-6-hydroxyphenyl)methanone (at pH 7.4, temperature not specified in the publication) [Alen 2019]; 0.00168 mM for (2,4-dichloro-6-hydroxyphenyl)(2-oxa-6-azaspiro[3.4]octan-6-yl)methanone (at pH 7.4, temperature not specified in the publication) [Alen 2019]; 0.00199 mM for (2,4-dichloro-6-hydroxyphenyl)(pyrrolidin-1-yl)methanone (at pH 7.4, temperature not specified in the publication) [Alen 2019]; 0.00232 mM for (6-azaspiro[3.4]octan-6-yl)[2-chloro-4-(dimethylamino)-6-hydroxyphenyl]methanone (at pH 7.4, temperature not specified in the publication) [Alen 2019]; 0.0024 mM for (2-azaspiro[4.4]nonan-2-yl)(2,4-dichloro-6-hydroxyphenyl)methanone (at pH 7.4, temperature not specified in the publication) [Alen 2019]; 0.00244 mM for (2,4-dichloro-6-hydroxyphenyl)(2-methyl-2,3-dihydro-1H-indol-1-yl)methanone (at pH 7.4, temperature not specified in the publication) [Alen 2019]; 0.00256 mM for (2,4-dichloro-6-hydroxyphenyl)(1,3-dihydro-2H-isoindol-2-yl)methanone (at pH 7.4, temperature not specified in the publication) [Alen 2019]; 0.00404 mM for (6-azaspiro[3.4]octan-6-yl)(4-chloro-2-hydroxyphenyl)methanone (at pH 7.4, temperature not specified in the publication) [Alen 2019]; 0.00478 mM for (2-azaspiro[3.4]octan-2-yl)(2,4-dichloro-6-hydroxyphenyl)methanone (at pH 7.4, temperature not specified in the publication) [Alen 2019]
IC50 in Homo sapiens: 0.0051 mM for (2,4-dichloro-6-hydroxyphenyl)(3,3-dimethylpyrrolidin-1-yl)methanone (at pH 7.4, temperature not specified in the publication) [Alen 2019]; 0.00527 mM for (2,4-dichloro-6-hydroxyphenyl)(3-fluoro-3-methylpyrrolidin-1-yl)methanone (at pH 7.4, temperature not specified in the publication) [Alen 2019]; 0.00585 mM for (2-azaspiro[4.5]decan-2-yl)(2,4-dichloro-6-hydroxyphenyl)methanone (at pH 7.4, temperature not specified in the publication) [Alen 2019]; 0.00748 mM for (6-azaspiro[3.4]octan-6-yl)(2,3-dichloro-6-hydroxyphenyl)methanone (at pH 7.4, temperature not specified in the publication) [Alen 2019]; 0.00772 mM for (6-azaspiro[3.4]octan-6-yl)(4-chloro-2-fluoro-6-hydroxyphenyl)methanone (at pH 7.4, temperature not specified in the publication) [Alen 2019]; 0.01 mM for (2,4-dichloro-6-hydroxyphenyl)(2-methyl-2,6-diazaspiro[3.4]octan-6-yl)methanone (IC50 above 0.01 mM, at pH 7.4, temperature not specified in the publication) [Alen 2019]; 0.01 mM for (6-azaspiro[3.4]octan-6-yl)(2,4-dichloro-6-methoxyphenyl)methanone (IC50 above 0.01 mM, at pH 7.4, temperature not specified in the publication) [Alen 2019]; 0.01 mM for (6-azaspiro[3.4]octan-6-yl)(2-chloro-6-hydroxy-4-methoxyphenyl)methanone (IC50 above 0.01 mM, at pH 7.4, temperature not specified in the publication) [Alen 2019]; 0.01 mM for (6-azaspiro[3.4]octan-6-yl)(2-chloro-6-hydroxy-4-methylphenyl)methanone (IC50 above 0.01 mM, at pH 7.4, temperature not specified in the publication) [Alen 2019]; 0.01 mM for (6-azaspiro[3.4]octan-6-yl)(2-fluoro-6-hydroxy-4-methylphenyl)methanone (IC50 above 0.01 mM, at pH 7.4, temperature not specified in the publication) [Alen 2019]; 0.01 mM for (6-azaspiro[3.4]octan-6-yl)(2-hydroxypyridin-3-yl)methanone (IC50 above 0.01 mM, at pH 7.4, temperature not specified in the publication) [Alen 2019]; 0.01 mM for (6-azaspiro[3.4]octan-6-yl)(3,4-dichloro-2-hydroxyphenyl)methanone (IC50 above 0.01 mM, at pH 7.4, temperature not specified in the publication) [Alen 2019]; 0.01 mM for (6-azaspiro[3.4]octan-6-yl)(3,6-dichloro-2-hydroxyphenyl)methanone (IC50 above 0.01 mM, at pH 7.4, temperature not specified in the publication) [Alen 2019]; 0.01 mM for (6-azaspiro[3.4]octan-6-yl)(3-chloro-5-hydroxypyridin-4-yl)methanone (IC50 above 0.01 mM, at pH 7.4, temperature not specified in the publication) [Alen 2019]; 0.01 mM for (6-azaspiro[3.4]octan-6-yl)(3-hydroxypyridin-4-yl)methanone (IC50 above 0.01 mM, at pH 7.4, temperature not specified in the publication) [Alen 2019]
IC50 in Homo sapiens: 0.01 mM for (6-azaspiro[3.4]octan-6-yl)(4,5-dichloro-2-hydroxyphenyl)methanone (IC50 above 0.01 mM, at pH 7.4, temperature not specified in the publication) [Alen 2019]; 0.01 mM for (6-azaspiro[3.4]octan-6-yl)(4-chloro-2-hydroxy-6-methylphenyl)methanone (IC50 above 0.01 mM, at pH 7.4, temperature not specified in the publication) [Alen 2019]; 0.01 mM for (6-azaspiro[3.4]octan-6-yl)(4-fluoro-2-hydroxyphenyl)methanone (IC50 above 0.01 mM, at pH 7.4, temperature not specified in the publication) [Alen 2019]; 0.01 mM for (6-azaspiro[3.4]octan-6-yl)(4-hydroxypyridin-3-yl)methanone (IC50 above 0.01 mM, at pH 7.4, temperature not specified in the publication) [Alen 2019]; 0.01 mM for (6-azaspiro[3.4]octan-6-yl)[2-chloro-6-hydroxy-4-(trifluoromethyl)phenyl]methanone (IC50 above 0.01 mM, at pH 7.4, temperature not specified in the publication) [Alen 2019]; 0.01 mM for 2-(6-azaspiro[3.4]octane-6-sulfonyl)-3-fluorophenol (IC50 above 0.01 mM, at pH 7.4, temperature not specified in the publication) [Alen 2019]; 0.01 mM for 4-(6-azaspiro[3.4]octane-6-carbonyl)-3-chloro-5-hydroxybenzamide (IC50 above 0.01 mM, at pH 7.4, temperature not specified in the publication) [Alen 2019]; 0.01 mM for 4-(6-azaspiro[3.4]octane-6-carbonyl)-3-chloro-5-hydroxybenzonitrile (IC50 above 0.01 mM, at pH 7.4, temperature not specified in the publication) [Alen 2019]
KM in Homo sapiens: 0.006 mM for NADPH [Fere 1987, Maier 1993]; 0.02 mM for sepiapterin [Fere 1987, Maier 1993]; 0.0019 mM for 9,10-phenanthrenequinone (mutant D257H, pH 6.4, 37°C) [Yang 2013]; 0.0021 mM for 1,2-naphthoquinone (wild-type, pH 6.4, 37°C) [Yang 2013]; 0.0032 mM for 9,10-phenanthrenequinone (mutant S157A, pH 6.4, 37°C) [Yang 2013]; 0.0088 mM for 9,10-phenanthrenequinone (wild-type, pH 6.4, 37°C) [Yang 2013]; 0.0133 mM for 9,10-phenanthrenequinone (mutant M205G, pH 6.4, 37°C) [Yang 2013]; 0.0196 mM for 9,10-phenanthrenequinone (mutant Y259A, pH 6.4, 37°C) [Yang 2013]; 0.025 mM for sepiapterin (mutant Y259A, pH 6.4, 37°C) [Yang 2013]; 0.025 mM for sepiapterin (wild-type, pH 6.4, 37°C) [Yang 2013]; 0.027 mM for 9,10-phenanthrenequinone (mutant K174L, pH 6.4, 37°C) [Yang 2013]; 0.027 mM for 1,4-Naphthoquinone (wild-type, pH 6.4, 37°C) [Yang 2013]; 0.045 mM for sepiapterin (mutant R42G, pH 6.4, 37°C) [Yang 2013]; 0.0501 mM for 9,10-phenanthrenequinone (mutant G14S, pH 6.4, 37°C) [Yang 2013]; 0.0501 mM for 9,10-phenanthrenequinone (mutant R42G, pH 6.4, 37°C) [Yang 2013]; 0.0503 mM for sepiapterin (mutant S157A, pH 6.4, 37°C) [Yang 2013]; 0.0606 mM for sepiapterin (mutant D257H, pH 6.4, 37°C) [Yang 2013]; 0.086 mM for 2,3-dimethoxynaphthalene-1,4-dione (wild-type, pH 6.4, 37°C) [Yang 2013]; 0.0872 mM for menadione (wild-type, pH 6.4, 37°C) [Yang 2013]; 0.094 mM for sepiapterin (mutant N99A, pH 6.4, 37°C) [Yang 2013]; 0.116 mM for 9,10-phenanthrenequinone (mutant DELTA257-261, pH 6.4, 37°C) [Yang 2013]; 0.126 mM for 9,10-phenanthrenequinone (mutant N99A, pH 6.4, 37°C) [Yang 2013]; 0.133 mM for sepiapterin (mutant M205G, pH 6.4, 37°C) [Yang 2013]; 0.169 mM for sepiapterin (mutant K174L, pH 6.4, 37°C) [Yang 2013]; 0.464 mM for 9,10-phenanthrenequinone (mutant G18D, pH 6.4, 37°C) [Yang 2013]

References:
[Fere 1987] Fere, J.; Naylor, E.W. Sepiapterin reductase in cultured human cells (1987), Biochem. Biophys. Res. Commun., 148, 1475-1481.
[Werner 1990] Werner, E.R.; Werner-Felmayer, G.; Fuchs, D.; Hausen, A.; Reibnegger, G.; Yim, J.J.; Pfleiderer, W.; Wachter, H. Tetrahydrobiopterin biosynthetic activities in human macrophages, fibroblasts, THP-1, and T 24 cells. GTP-cyclohydrolase I is stimulated by interferon-gamma, and 6-pyruvoyl tetrahydropterin synthase and sepiapterin reductase are constitutively present (1990), J. Biol. Chem., 265, 3189-3192.
[Curtius 1985] Curtius, H.C.; Heintel, D.; Ghisla, S.; Kuster, T.; Leimbacher, W.; Niederwieser, A. Tetrahydrobiopterin biosynthesis. Studies with specifically labeled (2H)NAD(P)H and 2H2O and of the enzymes involved (1985), Eur. J. Biochem., 148, 413-419.
[Maier 1993] Maier, J.; Ziegler, I. Purification and properties of human sepiapterin reductase from placenta (1993), Adv. Exp. Med. Biol., 338, 199-202.
[Ikemoto 2002] Ikemoto, K.; Suzuki, T.; Ichinose, H.; Ohye, T.; Nishimura, A.; Nishi, K.; Nagatsu, I.; Nagatsu, T. Localization of sepiapterin reductase in the human brain (2002), Brain Res., 954, 237-246.
[Thoeny 2006] Thoeny, B.; Blau, N. Mutations in the BH4-metabolizing genes GTP cyclohydrolase I, 6-pyruvoyl-tetrahydropterin synthase, sepiapterin reductase, carbinolamine-4a-dehydratase, and dihydropteridine reductase (2006), Hum. Mutat., 27, 870-878.
[Tobin 2007] Tobin, J.E.; Cui, J.; Wilk, J.B.; Latourelle, J.C.; Laramie, J.M.; McKee, A.C.; Guttman, M.; Karamohamed, S.; DeStefano, A.L.; Myers, R.H. Sepiapterin reductase expression is increased in Parkinsons disease brain tissue (2007), Brain Res., 1139, 42-47.
[Widder 2007] Widder, J.D.; Chen, W.; Li, L.; Dikalov, S.; Thoeny, B.; Hatakeyama, K.; Harrison, D.G. Regulation of tetrahydrobiopterin biosynthesis by shear stress (2007), Circ. Res., 101, 830-838.
[Sawabe 2008] Sawabe, K.; Yamamoto, K.; Harada, Y.; Ohashi, A.; Sugawara, Y.; Matsuoka, H.; Hasegawa, H. Cellular uptake of sepiapterin and push-pull accumulation of tetrahydrobiopterin (2008), Mol. Genet. Metab., 94, 410-416.
[Hirakawa 2009] Hirakawa, H.; Sawada, H.; Yamahama, Y.; Takikawa, S.; Shintaku, H.; Hara, A.; Mase, K.; Kondo, T.; Iino, T. Expression analysis of the aldo-keto reductases involved in the novel biosynthetic pathway of tetrahydrobiopterin in human and mouse tissues (2009), J. Biochem., 146, 51-60.
[McHugh 2009] McHugh, P.C.; Joyce, P.R.; Kennedy, M.R. Polymorphisms of sepiapterin reductase gene alter promoter activity and may influence risk of bipolar disorder (2009), Pharmacogenet. Genomics, 19, 330-337.
[Yang 2013] Yang, S.; Jan, Y.H.; Gray, J.P.; Mishin, V.; Heck, D.E.; Laskin, D.L.; Laskin, J.D. Sepiapterin Reductase Mediates Chemical Redox Cycling in Lung Epithelial Cells (2013), J. Biol. Chem., 288, 19221-19237.
[Lange 2014] Lange, I.; Geerts, D.; Feith, D.J.; Mocz, G.; Koster, J.; Bachmann, A.S. Novel interaction of ornithine decarboxylase with sepiapterin reductase regulates neuroblastoma cell proliferation (2014), J. Mol. Biol., 426, 332-346.
[Yco 2015] Yco, L.; Geerts, D.; Mocz, G.; Koster, J.; Bachmann, A. Effect of sulfasalazine on human neuroblastoma: Analysis of sepiapterin reductase (SPR) as a new therapeutic target (2015), BMC Cancer, 15, 477.
[Yang 2015] Yang, S.; Jan, Y.H.; Mishin, V.; Richardson, J.R.; Hossain, M.M.; Heindel, N.D.; Heck, D.E.; Laskin, D.L.; Laskin, J.D. Sulfa drugs inhibit sepiapterin reduction and chemical redox cycling by sepiapterin reductase (2015), J. Pharmacol. Exp. Ther., 352, 529-540.
[Gao 2020] Gao, H.; Schneider, S.; Andrews, P.; Wang, K.; Huang, X.; Sparling, B.A. Virtual screening to identify potent sepiapterin reductase inhibitors (2020), Bioorg. Med. Chem. Lett., 30, 126793 .
[Wu 2020] Wu, Y.; Chen, P.; Sun, L.; Yuan, S.; Cheng, Z.; Lu, L.; Du, H.; Zhan, M. Sepiapterin reductase Characteristics and role in diseases (2020), J. Cell. Mol. Med., 24, 9495-9506 .
[Alen 2019] Alen, J.; Schade, M.; Wagener, M.; Christian, F.; Nordhoff, S.; Merla, B.; Dunkern, T.R.; Bahrenberg, G.; Ratcliffe, P. Fragment-based discovery of novel potent sepiapterin reductase inhibitors (2019), J. Med. Chem., 62, 6391-6397 .